EC 1.14.13.155: alpha-pinene monooxygenase (BRENDA)
Reaction: (-)-alpha-pinene + NADH + H+ + O2 = alpha-Pinene oxide + NAD+ + H2O
Class: Oxidoreductases > Acting on paired donors, with incorporation or reduction of molecular oxygen > With NADH or NADPH as one donor, and incorporation of one atom of oxygen into the other donor
KEGG pathways: Limonene and pinene degradation

Protein:
- Pseudomonas fluorescens, Pseudomonas fluorescens NCIMB 11671, Rhodococcus sp. ECU0066 [Colocousi 1996, Luan 2015]

Substrates and products:
- usage of artificial substrates by chimeric P450 mutants, the wild-type P450SMO reductase shows no activity with substrates camphor, (-)-alpha-pinene, and (-)-limonene; Rhodococcus sp. ECU0066 [Luan 2015]
- (-)-alpha-pinene + NADH + H+ + O2 -> alpha-pinene oxide + NAD+ + H2O; Pseudomonas fluorescens, Pseudomonas fluorescens NCIMB 11671 [Colocousi 1996]
- (-)-alpha-pinene + NADH + H+ + O2 -> alpha-pinene oxide + NAD+ + H2O (substrate enzyme mutant chimeric P450cam (Y96F/V247L)-P450SMO red F1-F4); Rhodococcus sp. ECU0066 [Luan 2015]
- (-)-limonene + NADH + H+ + O2 -> (1S,6R)-isopiperitenol + (4R,6S)-carveol + (R)-1,2-epoxy-limonene (substrate of enzyme mutant chimeric P450cam (Y96F/V247L)-P450SMO red F1-F4); Rhodococcus sp. ECU0066 [Luan 2015]
- camphor + NADH + H+ + O2 -> 5-exo-hydroxycamphor + NAD+ + H2O (substrate of enzyme mutant P450Cam (Y96F/V247L) and enzyme mutant chimeric P450cam (Y96F/V247L)-P450SMO red F1-F4); Rhodococcus sp. ECU0066 [Luan 2015]

Cofactors:
- cytochrome P450; Rhodococcus sp. ECU0066 [Luan 2015]

Inhibitors (-):
- (1R,4S,6S)-1-methyl-4-(prop-1-en-2-yl)-7-oxabicyclo[4.1.0]heptane; Rhodococcus sp. ECU0066 [Luan 2015]
- (1S,5R)-2-methyl-5-(prop-1-en-2-yl)cyclohex-2-en-1-ol; Rhodococcus sp. ECU0066 [Luan 2015]
- (1S,6R)-3-methyl-6-(prop-1-en-2-yl)cyclohex-2-en-1-ol; Rhodococcus sp. ECU0066 [Luan 2015]
- 1,7,7-trimethylbicyclo[2.2.1]heptane-2,5-dione; Rhodococcus sp. ECU0066 [Luan 2015]
- 4,6,6-trimethylbicyclo[3.1.1]hept-3-en-2-ol; Rhodococcus sp. ECU0066 [Luan 2015]
- 4,6,6-trimethylbicyclo[3.1.1]hept-3-en-2-one; Rhodococcus sp. ECU0066 [Luan 2015]
- 5-hydroxy-1,7,7-trimethylbicyclo[2.2.1]heptan-2-one; Rhodococcus sp. ECU0066 [Luan 2015]

Expression:
- up-regulated (alpha-pinene monooxygenase is expressed at a low constitutive level and induced in presence of alpha-pinene); Pseudomonas fluorescens [Colocousi 1996]

Variants:
- construction of an artificial self-sufficient P450-type monoterpene hydroxylase by fusing the wild-type P450SMO reductase domain and the P450cam(Y96F/V247L) domain to a linker region (G4S)4. The resultant chimeric P450 enzyme, chimeric P450cam (Y96F/V247L)-P450SMO red F1-F4, catalyzes the hydroxylation of (-)-limonene and (-)-alpha-pinene as well as camphor, which are all inactive for the wild-type enzyme P450SMO; Rhodococcus sp. ECU0066 [Luan 2015]
- Y96F/V247L (mutant P450cam, shows altered substrate specificity compared to the wild-type enzyme); Rhodococcus sp. ECU0066 [Luan 2015]

Subunits:
- the cytochrome P450 enzyme consists of a heme domain, a flavin-reductase domain containing FMN and NADPH binding sites, and a[Fe2S2] ferredoxin domain; Rhodococcus sp. ECU0066 [Luan 2015]

pH optimum:
- 7.5 (assay at); Rhodococcus sp. ECU0066 [Luan 2015]

Temperature optimum:
- 25-30 °C (assay at); Rhodococcus sp. ECU0066 [Luan 2015]

References:
[Colocousi 1996] Colocousi, A.; Saqib, K.M.; Leak, D.J. Mutants of Pseudomonas fluorescens NCIMB 11671 defective in the catabolism of alpha-pinene (1996), Appl. Microbiol. Biotechnol., 45, 822-830.
[Luan 2015] Luan, Z.; Yin, Y.; Li, A.; Yu, H.; Xu, J. Monoterpene hydroxylation with an artificial self-sufficient P450 utilizing a P450SMO reductase domain for the electron transfer (2015), J. Mol. Catal. B, 116, 78-82 .